Ortholog: pyridoxine 4-oxidase
KEGG ortholog K18607
Symbol: pno
EC: 1.1.3.12

[Reactions catalysed]
Pyridoxine + Oxygen <=> Pyridoxal + Hydrogen peroxide (R01711)

[Pathways]
Vitamin B6 metabolism (map00750)
Metabolic pathways (map01100)
Microbial metabolism in diverse environments (map01120)

[Functional classification]
Enzymes > 1. Oxidoreductases > 1.1  Acting on the CH-OH group of donors > 1.1.3  With oxygen as acceptor > 1.1.3.12  pyridoxine 4-oxidase

[Cross-references]
COG: COG2303
GO: 0050237

[References]
Yuan B et al. The nitrogen-fixing symbiotic bacterium Mesorhizobium loti has and expresses the gene encoding pyridoxine 4-oxidase involved in the degradation of vitamin B6. FEMS Microbiol Lett 234:225-30 (2004) doi:10.1016/j.femsle.2004.03.031
